Metabolic Changes in Tumor Microenvironment: How Could They Affect GD T Cells Functions?
Metabolic Changes in Tumor Microenvironment: How Could They Affect γδ T Cells Functions?. Anna Maria Corsale, et al. Cells. 2021 Nov;10(11):2896. PMC8616133, F2

γδ T cells: clinical use and antitumor activity. (A) Clinical trials based on γδ T cells rely on the Vγ9Vδ2 subset, taking advantage of two distinct approaches, in vivo and ex vivo. In vivo stimulation involves N-BPs administration, in combination with IL-2, necessary for Vγ9Vδ2 expansion. Adoptive cell transfer (ex vivo approach) requires isolating T cells from PBMCs and Vγ9Vδ2 activation by culture with N-BPs plus IL-2. Then, the expanded Vγ9Vδ2 cells are reinfused into patients. Furthermore, to perform CAR-T cell production, Vγ9Vδ2 are expanded as previously and transduced with the specific CAR retrovirus. (B) The cytotoxic mechanisms exerted by γδ T cells, triggered upon TCR-dependent antigen recognition, mainly include perforin–granzyme pathway, ADCC, IFN-γ and TNF-α production. Abbreviations: N-BPs, nitrogen-containing bisphosphonates; IL-2, interleukine-2; PBMCs, peripheral blood mononuclear cells; CAR, chimeric antigen receptor; TCR, T cell receptor; ADCC, antibody-dependent cell-mediated cytotoxicity.
